CEP63 (centrosomal protein 63kDa)
Signalling relations curated in SPIKE. Organism: Homo sapiens.

Upstream: ATM inhibits (-) CEP63 by phosphorylation. Checked in the Xenopus but not yet in Human or Mouse. [Smith 2009, PMID 19182792]
Interacts with: INTS6L (Y2H) [PMID 17145710]; PCNX4 (Y2H) [PMID 17145710]; DISC1 (Y2H) [PMID 17145710]; GSE1 (Y2H) [PMID 17145710]; MBIP (Y2H) [PMID 16189514, 17145710]; CCDC14 (Y2H) [PMID 17145710]; SMC3 (Y2H) [PMID 17145710]; SNRNP70 (Y2H) [PMID 17145710]; SPTAN1 (Y2H) [PMID 17145710]; SPTBN1 (Y2H) [PMID 17145710]; USHBP1 (Y2H) [PMID 17145710]; CAMKK2 (Y2H) [PMID 17145710]; CCNI (Y2H) [PMID 17145710]